MNXR122422: RXN-8680.c

Reaction: NADH + H(+) + (3R,4R)-3,4-bis(4-hydroxy-3-methoxybenzyl)tetrahydro-2-furanol = NAD(+) + (-)-secoisolariciresinol
Mass and charge balanced.
Compounds:
- NADH (MNXM10; chebi:57945), C21H27N7O14P2, charge -2, SMILES NC(=O)C1=CN([C@@H]2O[C@H](COP(=O)([O-])OP(=O)([O-])OC[C@H]3O[C@@H](N4C=NC5=C4N=CN=C5N)[C@H](O)[C@@H]3O)[C@@H](O)[C@H]2O)C=CC1
- H(+) (MNXM1; mnx:PROTON), H, charge 1, SMILES [H+]
- (3R,4R)-3,4-bis(4-hydroxy-3-methoxybenzyl)tetrahydro-2-furanol (MNXM9363; metacycM:CPD-8911), C20H24O6, charge 0, SMILES COC1=CC(C[C@H]2COC(O)[C@@H]2CC2=CC(OC)=C(O)C=C2)=CC=C1O
- NAD(+) (MNXM8; chebi:57540), C21H26N7O14P2, charge -1, SMILES NC(=O)C1=CC=C[N+]([C@@H]2O[C@H](COP(=O)([O-])OP(=O)([O-])OC[C@H]3O[C@@H](N4C=NC5=C4N=CN=C5N)[C@H](O)[C@@H]3O)[C@@H](O)[C@H]2O)=C1
- (-)-secoisolariciresinol (MNXM9367; chebi:65004), C20H26O6, charge 0, SMILES COC1=CC(C[C@@H](CO)[C@H](CO)CC2=CC(OC)=C(O)C=C2)=CC=C1O
EC numbers: 1.1.1.-

The same reaction in each source database:
- MetaCyc RXN-8680: (-)-secoisolariciresinol + NAD+ => (3R,4R)-3,4-bis(4-hydroxy-3-methoxybenzyl)tetrahydro-2-furanol + NADH + H+
- ModelSEED rxn25065 (RXN-8680.c): NAD + Secoisolariciresinol = NADH + H+ + (-)-lactol
